# 6-deoxoteasterone,NADPH---hemoprotein reductase:oxygen oxidoreductase (7-oxateasterone-forming)
KEGG reaction R10684

## Equation
6-Deoxoteasterone + 3 Oxygen + 3 [Reduced NADPH---hemoprotein reductase] <=> 7-Oxateasterone + 4 H2O + 3 [Oxidized NADPH---hemoprotein reductase]

## Compounds
  H2O (C00001, H2O)
  Oxygen (C00007, O2)
  [Reduced NADPH---hemoprotein reductase] (C03024)
  [Oxidized NADPH---hemoprotein reductase] (C03161)
  6-Deoxoteasterone (C15799, C28H50O3)
  7-Oxateasterone (C17733, C28H48O5)

## Substrate-product pairs
  6-Deoxoteasterone / 7-Oxateasterone (RC03235)

## Enzymes
  (EC 1.14.-.-)

## Orthologs
  brassinosteroid 6-oxygenase / brassinolide synthase (CYP85A2, BR6OX2, K12640): Arabidopsis BR6OX2

## Comment
  possibly three-step reaction (similar to R10682, R07450+R07451+R07471)
